MNXR147343: L-asparagine:hydroxylamine gamma-aspartyltransferase

Reaction: L-asparagine + H(+) + hydroxylamine = NH4(+) + beta-L-aspartylhydroxamate
Mass and charge balanced.
EC numbers: 2.3.2.7 (aspartyltransferase)

The same reaction in each source database:
- KEGG R01485 (L-asparagine:hydroxylamine gamma-aspartyltransferase): L-Asparagine + Hydroxylamine <=> Ammonia + beta-L-Aspartylhydroxamate
- MetaCyc ASPARTYLTRANSFERASE-RXN: H+ + hydroxylamine + L-asparagine = ammonium + beta-L-aspartylhydroxamate
- Rhea 11252: hydroxylamine + L-asparagine + H(+) = beta-L-aspartylhydroxamate + NH4(+)
- ModelSEED rxn01083 (L-Asparagine:hydroxylamine gamma-aspartyltransferase; L-asparagine:hydroxylamine gamma-aspartyltransferase; R01485; aspartotransferase; aspartyltransferase; beta-aspartyl transferase): H+ + L-Asparagine + Hydroxylamine = NH3 + L-Aspartylhydroxamate
- ModelSEED rxn47528: H+ + L-Asparagine + Hydroxylamine = L-Aspartylhydroxamate + NH4+
